Organism: Homo sapiens
Source: DisGeNet, disease

Members (18):
1. BFSP1, CRYAA, CRYAB, CRYBA1, CRYBA2, CRYBB1, CRYBB2, CRYBB3, CRYGC, CRYGD, EPHA2, FYCO1, GJA3, GJA8, MIP, NHS, UNC45B, WFS1

Category: Nuclear cataract